MNXR118343: 3,7,4'-trimethylquercetin 2'-monooxygenase

Reaction: 2 H(+) (MNXM1) + 3',5-dihydroxy-3,4',7-trimethoxyflavone (MNXM4313) + O2 (MNXM735438) + NADPH (MNXM738702) = 2'-hydroxy 3,7,4'-trimethylquercetin (MNXM42453) + NADP(+) (MNXM5) + H2O (WATER)
Mass and charge balanced.
Compounds:
- H(+) (MNXM1; mnx:PROTON), H, charge 1, SMILES [H+]
- 3',5-dihydroxy-3,4',7-trimethoxyflavone (MNXM4313; chebi:77770), C18H15O7, charge -1, SMILES COC1=CC([O-])=C2C(=O)C(OC)=C(C3=CC(O)=C(OC)C=C3)OC2=C1
- O2 (MNXM735438; chebi:15379), O2, charge 0, SMILES O=O
- NADPH (MNXM738702; chebi:57783), C21H26N7O17P3, charge -4, SMILES NC(=O)C1=CN([C@@H]2O[C@H](COP(=O)([O-])OP(=O)([O-])OC[C@H]3O[C@@H](N4C=NC5=C4N=CN=C5N)[C@H](OP(=O)([O-])[O-])[C@@H]3O)[C@@H](O)[C@H]2O)C=CC1
- 2'-hydroxy 3,7,4'-trimethylquercetin (MNXM42453; metacycM:CPD-14853), C18H16O8, charge 0, SMILES COC1=CC(O)=C2C(=O)C(OC)=C(C3=CC=C(OC)C(O)=C3O)OC2=C1
- NADP(+) (MNXM5; chebi:58349), C21H25N7O17P3, charge -3, SMILES NC(=O)C1=CC=C[N+]([C@@H]2O[C@H](COP(=O)([O-])OP(=O)([O-])OC[C@H]3O[C@@H](N4C=NC5=C4N=CN=C5N)[C@H](OP(=O)([O-])[O-])[C@@H]3O)[C@@H](O)[C@H]2O)=C1
- H2O (WATER; mnx:WATER), H2O, charge 0, SMILES [H]O[H]
EC numbers: 1.14.13

The same reaction in each source database:
- MetaCyc RXN-13840 (3,7,4'-trimethylquercetin 2'-monooxygenase): 3,7,4'-trimethylquercetin + dioxygen + NADPH + H+ => 2'-hydroxy 3,7,4'-trimethylquercetin + NADP+ + H2O
- ModelSEED rxn44467 (3,7,4'-trimethylquercetin 2'-monooxygenase): NADPH + O2 + H+ + 3,7,4'-Tri-O-methylquercetin = H2O + NADP + 2'-hydroxy 3,7,4'-trimethylquercetin
